Pathway: LPS lipid A biosynthesis
Organism: Chlamydia felis (strain Fe/C-56) (Chlamydophila felis)

Class: Bacterial outer membrane biogenesis

Member: Lipid-A-disaccharide synthase, gene lpxB (CF0221), UniProt Q255P5, EC 2.4.1.182
  a lipid X + a UDP-2-N,3-O-bis[(3R)-3-hydroxyacyl]-alpha-D-glucosamine = a lipid A disaccharide + UDP + H(+) [RHEA:67828]
Member: UDP-3-O-acylglucosamine N-acyltransferase, gene lpxD (CF0527), UniProt Q254I9, EC 2.3.1.191
  a UDP-3-O-[(3R)-3-hydroxyacyl]-alpha-D-glucosamine + a (3R)-hydroxyacyl-[ACP] = a UDP-2-N,3-O-bis[(3R)-3-hydroxyacyl]-alpha-D-glucosamine + holo-[ACP] + H(+) [RHEA:53836]
  Evidence for the pathway: by sequence model
